Compound: Elatol
KEGG compound C17118
Also called: (+)-Elatol

[Properties]
* Formula: C15H22BrClO
* Exact mass: 332.0543
* Mol weight: 333.69

[Cross-references]
* CAS: 55303-97-4
* PubChem: 135626084
* KNApSAcK: C00021598
